Text mining of the figure suggests these Homo sapiens genes: KRAS, CD14, HK1, BCAT1, MYC, UCP2, CA1, CD36
Text mining of the figure suggests these Mus musculus genes: Kras, Cd14, Hk1, oh, Bcat1, Myc, Ucp2, ac, Aap, fa, Ad, Cd36, ap

Caption: Metabolic pathways utilized by pancreatic cancer cells. Upward arrows represent upregulation and T-bars represent inhibition. Red lettering indicates deregulated genes, proteins and processes. ACS, acetyl-CoA synthetase; Arg, arginine; ASCT2, alanine serine cysteine transporter 2; Asp, aspartate; BCAAs, branched-chain amino acids; BCAT1/2, branched-chain aminotransferase 1/2; BCKAs, branched-chain keto acids; CPSII, carbamoyl phosphate synthase II; EMT, epithelial-mesenchymal transition; F-1,6BP, fructose 1,6-bisphosphate; F-6P, fructose 6-phosphate; FA, fatty acid; FASN, fatty acid synthase; G-6P, glucose 6-phosphate; GFAT, glutamine fructose-6-phosphate amidotransferase; GlcN-6P, glucosamine-6-phosphate; Gln, glutamine; GLS1/GLS2, glutaminase 1/2; Glu, glutamate; GLUT1, glucose transporter 1; GOT1/GOT2, glutamate oxaloacetate transaminase 1/2; GPAT, glycerol-3-phosphate acyltransferase; GSH, glutathione; GSSG, glutathione disulfide; HIF1α/HIF2α, hypoxia-inducible factor 1-α/2-α; HIF1β, hypoxia-inducible factor 1-β; HK1/2, hexokinase 1/2; HMG-CoA, 3-hydroxy-3-methylglutaryl-coenzyme A reductase; Farnesyl-PP, farnesyl pyrophosphate; Ile, isoleucine; LDLR, low-density lipoprotein receptor; Leu, leucine; lncRNA XLOC_006390, long non-coding RNA XLOC_006390; MCT1/MCT4, monocarboxylate transporter 1/4; ME2, malic enzyme 2; ME3, malic enzyme 3; mTORC1/mTORC2, mechanistic target of rapamycin complex 1/2; MUFA, monounsaturated fatty acid; Mutp53, mutant p53; NAD+, nicotinamide adenine dinucleotide; NADH, reduced form of nicotinamide adenine dinucleotide; NADP+, nicotinamide adenine dinucleotide phosphate; NADPH, reduced form of nicotinamide adenine dinucleotide phosphate; NEAA, non-essential amino acids; NO, nitric oxide; OAA, oxaloacetate; PDH, pyruvate dehydrogenase; PFK1, phosphofructokinase-1; Pi, inorganic phosphate; PI3K, phosphoinositide 3-kinase; PKM2, pyruvate kinase M2; PPP, pentose phosphate pathway; PUFA, polyunsaturated fatty acid; SCD1, stearoyl-CoA desaturase 1; SFA, saturated fatty acid; UB, ubiquitin; UCP2, uncoupling protein 2; UDP-GlcNAc, uridine diphosphate N-acetylglucosamine; Val, valine; α-KG, α-ketoglutarate.
Paper: Cellular metabolism in pancreatic cancer as a tool for prognosis and treatment (Review). Michal Zuzčák, et al. Int J Oncol. 2022 Aug;61(2):93. PMC9256076, F1
Pathway figure: Cellular metabolism in pancreatic cancer as a tool for prognosis and treatment (Review)
